N4-bis(aminopropyl)spermidine (cpd33122) in ModelSEED biochemistry

formula C13H38N5, charge 5, mass 264.477; SMILES [NH3+]CCCC[N+](CCC[NH3+])(CCC[NH3+])CCC[NH3+]; InChIKey FMTAVYOBEGHWPT-UHFFFAOYSA-R

Synonyms: N(4)-bis(aminopropyl)spermidine; N,N,N-tris(3-azaniumylpropyl)butane-1,4-diaminium

MetaCyc CPD-17107; ChEBI 82771

Formed in:
- Spermidine + 2 S-Adenosylmethioninamine <=> 2 H+ + 2 5-Methylthioadenosine + N4-bis(aminopropyl)spermidine (rxn45494, EC 2.5.1.128)
Consumed in:
- 5-Methylthioadenosine + N4-bis(aminopropyl)spermidine => S-Adenosylmethioninamine + N4-aminopropylspermidine (rxn46824)